Pathway figure: Therapies Targeting Metabolic Pathways in Cancer Stem Cells
Paper: Potential Therapies Targeting Metabolic Pathways in Cancer Stem Cells. Yao-An Shen, et al. Cells. 2021 Jul;10(7):1772. PMC8304173, F2
Automatic matches of the figure's words to Homo sapiens gene names (unchecked): MEIS1, MYC, GPI, ALDOA, ENO1, KRAS, G6PD

Caption: Glycolytic pathway and targets of anticancer drugs in CSCs. Glucose is first imported into CSCs through a glucose transporter (GLUT) and then metabolized by multiple glycolytic enzymes to generate ATP. Besides, glycolysis also provides precursors for biosynthesis of amino acids and nucleotides. Several factors, such as hypoxia-inducible factor (HIF), MYC, OCT4, MEIS1 affect the flux of the glycolytic pathway. HIF promotes glycolysis by upregulation of GLUT and glycolytic enzymes, which are also targets of some anticancer drugs, such as WZB117, fasentin, phlorstin, silybin/silibinin, 2-deoxyglucose (2-DG), ionidamine, and the BET inhibitor.
